Automatic matches of the figure's words to Homo sapiens gene names (unchecked): APP, FES, IDE, LPL, LBP, APOE, BAD, CASP3, FADD, BID, SNCA, C3, CA1

Caption: Distribution of target proteins of hesperidin in the “Alzheimer’s disease pathway”.
Paper: Computer-aided identification of protein targets of four polyphenols in Alzheimer’s disease (AD) and validation in a mouse AD model. Chaoyun Li, et al. J Biomed Res. 2019;33(2):101-112. PMC6477175, F4
Pathway figure: Distribution of target proteins of hesperidin in the “Alzheimer’s disease pathway”
